DDAH2 (dimethylarginine dimethylaminohydrolase 2)
Signalling relations curated in SPIKE. Organism: Homo sapiens.

- Interacts with: TRIP13 (IP) [PMID 16189514]